Candidate Homo sapiens genes, from OCR of the figure and alias matching: GRB2, GAB1, PTEN, MTOR

Caption: TK, tyrosine kinase domains; FRS2α, fibroblast growth factor receptor substrate 2α.
Paper: Presence of both alterations in FGFR/FGF and PI3K/AKT/mTOR confer improved outcomes for patients with metastatic breast cancer treated with PI3K/AKT/mTOR inhibitors. Jennifer J. Wheler, et al. Oncoscience. 2016;3(5-6):164-172. PMC4965259, F1
Pathway figure: Presence of both alterations in FGFR/FGF and PI3K/AKT/mTOR confer improved outcomes for patients with metastatic breast cancer treated with PI3K/AKT/mTOR inhibitors
